A KEGG ortholog group

Functional classification:
  KEGG Orthology (KO) > Brite Hierarchies > Protein families: metabolism > Lipopolysaccharide biosynthesis proteins
  Lipopolysaccharide biosynthesis proteins > Lipid A

This ortholog is lipid A 4'-phosphatase.
KEGG ortholog K12978
Symbol: lpxF
EC: 3.1.3.-

Cross-references:
  COG: COG3907

References:
  Wang X et al. Expression cloning and periplasmic orientation of the Francisella novicida lipid A 4'-phosphatase LpxF. J Biol Chem 281:9321-30 (2006) PMID:16467300
  Ingram BO et al. Altered lipid A structures and polymyxin hypersensitivity of Rhizobium etli mutants lacking the LpxE and LpxF phosphatases. Biochim Biophys Acta 1801:593-604 (2010) PMID:20153447
